Reaction: 3'-Phosphoadenylyl sulfate + Galactosylceramide <=> Adenosine 3',5'-bisphosphate + Sulfatide
KEGG reaction R06279

Equation:
3'-Phosphoadenylyl sulfate + Galactosylceramide <=> Adenosine 3',5'-bisphosphate + Sulfatide

Compounds:
- 3'-Phosphoadenylyl sulfate (C00053, C10H15N5O13P2S)
- Adenosine 3',5'-bisphosphate (C00054, C10H15N5O10P2)

Enzymes:
- galactosylceramide sulfotransferase (EC 2.8.2.11)

Comment:
- Same as: R04017
